# pRb2/p130-multimolecular complex (RB2, E2F5, HDAC1, SUV39H1, P300)

Organism: Homo sapiens

## Subunits
Transcription factor E2F5 (E2F5, UniProt Q15329). Transcriptional activator that binds to E2F sites, these sites are present in the promoter of many genes whose products are involved in cell proliferation. May mediate growth factor-initiated signal transduction. It is likely involved in the early responses of resting cells to growth factor stimulation. Specifically required for multiciliate cell differentiation: together with MCIDAS and E2F5, binds and activate genes required for centriole biogenesis.
Histone acetyltransferase p300 (EP300, UniProt Q09472), EC 2.3.1.48. Functions as histone acetyltransferase and regulates transcription via chromatin remodeling. Acetylates all four core histones in nucleosomes. Histone acetylation gives an epigenetic tag for transcriptional activation. Mediates cAMP-gene regulation by binding specifically to phosphorylated CREB protein. Also functions as acetyltransferase for nonhistone targets. Acetylates 'Lys-131' of ALX1 and acts as its coactivator in the presence of CREBBP. Acetylates SIRT2 and is proposed to indirectly increase the transcriptional activity of TP53 through acetylation and subsequent attenuation of SIRT2 deacetylase function. Acetylates HDAC1 leading to its inactivation and modulation of transcription. Acts as a TFAP2A-mediated transcriptional coactivator in presence of CITED2. Plays a role as a coactivator of NEUROD1-dependent transcription of the secretin and p21 genes and controls terminal differentiation of cells in the intestinal epithelium. Promotes cardiac myocyte enlargement. Can also mediate transcriptional repression. Binds to and may be involved in the transforming capacity of the adenovirus E1A protein. In case of HIV-1 infection, it is recruited by the viral protein Tat. Regulates Tat's transactivating activity and may help inducing chromatin remodeling of proviral genes. Acetylates FOXO1 and enhances its transcriptional activity.
Histone deacetylase 1 (HDAC1, UniProt Q13547), EC 3.5.1.98. Responsible for the deacetylation of lysine residues on the N-terminal part of the core histones (H2A, H2B, H3 and H4). Histone deacetylation gives a tag for epigenetic repression and plays an important role in transcriptional regulation, cell cycle progression and developmental events. Histone deacetylases act via the formation of large multiprotein complexes. Deacetylates SP proteins, SP1 and SP3, and regulates their function. Component of the BRG1-RB1-HDAC1 complex, which negatively regulates the CREST-mediated transcription in resting neurons. Upon calcium stimulation, HDAC1 is released from the complex and CREBBP is recruited, which facilitates transcriptional activation. Deacetylates TSHZ3 and regulates its transcriptional repressor activity. Deacetylates 'Lys-310' in RELA and thereby inhibits the transcriptional activity of NF-kappa-B. Deacetylates NR1D2 and abrogates the effect of KAT5-mediated relieving of NR1D2 transcription repression activity. Component of a RCOR/GFI/KDM1A/HDAC complex that suppresses, via histone deacetylase (HDAC) recruitment, a number of genes implicated in multilineage blood cell development. Involved in CIART-mediated transcriptional repression of the circadian transcriptional activator: CLOCK-ARNTL/BMAL1 heterodimer. Required for the transcriptional repression of circadian target genes, such as PER1, mediated by the large PER complex or CRY1 through histone deacetylation.
Retinoblastoma-like protein 2 (RBL2, UniProt Q08999). Key regulator of entry into cell division. Directly involved in heterochromatin formation by maintaining overall chromatin structure and, in particular, that of constitutive heterochromatin by stabilizing histone methylation. Recruits and targets histone methyltransferases SUV420H1 and SUV420H2, leading to epigenetic transcriptional repression. Controls histone H4 'Lys-20' trimethylation. Probably acts as a transcription repressor by recruiting chromatin-modifying enzymes to promoters. Potent inhibitor of E2F-mediated trans-activation, associates preferentially with E2F5. Binds to cyclins A and E. Binds to and may be involved in the transforming capacity of the adenovirus E1A protein. May act as a tumor suppressor.
Histone-lysine N-methyltransferase SUV39H1 (SUV39H1, UniProt O43463), EC 2.1.1.43. Histone methyltransferase that specifically trimethylates 'Lys-9' of histone H3 using monomethylated H3 'Lys-9' as substrate. Also weakly methylates histone H1 (in vitro). H3 'Lys-9' trimethylation represents a specific tag for epigenetic transcriptional repression by recruiting HP1 (CBX1, CBX3 and/or CBX5) proteins to methylated histones. Mainly functions in heterochromatin regions, thereby playing a central role in the establishment of constitutive heterochromatin at pericentric and telomere regions. H3 'Lys-9' trimethylation is also required to direct DNA methylation at pericentric repeats. SUV39H1 is targeted to histone H3 via its interaction with RB1 and is involved in many processes, such as repression of MYOD1-stimulated differentiation, regulation of the control switch for exiting the cell cycle and entering differentiation, repression by the PML-RARA fusion protein, BMP-induced repression, repression of switch recombination to IgA and regulation of telomere length. Component of the eNoSC (energy-dependent nucleolar silencing) complex, a complex that mediates silencing of rDNA in response to intracellular energy status and acts by recruiting histone-modifying enzymes. The eNoSC complex is able to sense the energy status of cell: upon glucose starvation, elevation of NAD(+)/NADP(+) ratio activates SIRT1, leading to histone H3 deacetylation followed by dimethylation of H3 at 'Lys-9' (H3K9me2) by SUV39H1 and the formation of silent chromatin in the rDNA locus.